Possible Homo sapiens genes, matched automatically to the figure's text: CTLA4, PTEN, MDM2, PDK1, PDK2, MTOR, CBL, KIT, NRAS, KRAS, NF1

Caption: (Created with BioRender.com) Signalling pathways, genetic mutations and potential targeted treatment involved in CNS germinoma development. Tumourigenesis in germinoma is stimulated through various mechanisms. Activating KIT mutations promote cell proliferation via PI3K/AKT and MAPK pathways. Molecular aberrations involving the PI3K/AKT pathway result in increased proliferation via mTORC1 and cell survival by apoptosis inhibition via mTORC2. MAPK pathway mutations promote cell proliferation. Potential targeted treatment (KIT inhibitors, immune checkpoint inhibitors, mTOR inhibitors) are presented. Gene mutations identified in CNS germinomas are depicted alongside each gene. Abbreviations: KIT: tyrosine kinase receptor; CBL: casitas B-lineage lymphoma; KRAS: Kirsten rat sarcoma viral oncogene homologue; NRAS: neuroblastoma RAS viral oncogene homolog; RAF: rapidly accelerated fibrosarcoma kinase; MEK: mitogen-activated protein/extracellular signal-regulated kinase kinase; MAPK: mitogen-activated protein kinase; PI3K: phosphatidylinositol-3-kinase; PDK: pyruvate dehydrogenase kinase; AKT: v-akt murine thymoma viral oncogene homolog; mTOR: the mechanistic target of rapamycin; mTORC—mTOR complex; PD-1: programmed cell death protein 1; PD-L1: programmed death-ligand 1; CTLA4: cytotoxic T-lymphocyte-associated protein 4.
Paper: Molecular Pathology and Targeted Therapies for Personalized Management of Central Nervous System Germinoma. Cristina Ilcus, et al. J Pers Med. 2021 Jul;11(7):661. PMC8306901, F5
Pathway figure: Molecular Pathology and Targeted Therapies for Personalized Management of Central Nervous System Germinoma
